cotinine (cpd24385) in ModelSEED biochemistry

formula C10H12N2O, charge 0, mass 176.0; SMILES CN1C(=O)CC[C@H]1c1cccnc1; InChIKey UIKROCXWUNQSPJ-VIFPVBQESA-N

MetaCyc CPD-2742

Formed in:
- H2O + O2 + (S)-1-(methylene-11C)-2-(3-pyridinyl)pyrrolidinium => H2O2 + H+ + cotinine (rxn26995, EC 1.2.3.-, 1.2.3.1)
Consumed in:
- O2 + cotinine + Reduced-Flavoproteins <=> H2O + H+ + trans-3'-hydroxycotinine + Oxidized-Flavoproteins (rxn26815, EC 1.14.14.1)
- O2 + cotinine + Reduced-Flavoproteins <=> H2O + H+ + 5'-hydroxycotinine + Oxidized-Flavoproteins (rxn26818, EC 1.14.14.1)
- cotinine => (5s)-1-methyl-5-(1-oxido-3-pyridinyl)-2-pyrrolidinone (rxn26822)
- cotinine <=> N-methylcotininium ion (rxn26823)
- UDPglucuronate + cotinine <=> UDP + cotinine-glucuronide (rxn26824, EC 2.4.1.17)
- O2 + cotinine + Reduced-Flavoproteins <=> H2O + H+ + N'-hydroxymethyl-norcotinine + Oxidized-Flavoproteins (rxn26825, EC 1.14.14.1)
- O2 + Reduced flavin + cotinine <=> H2O + H+ + Flavin + 5'-hydroxycotinine (rxn43273)
- O2 + Reduced flavin + cotinine <=> H2O + H+ + Flavin + N'-hydroxymethyl-norcotinine (rxn45885)
- O2 + Reduced flavin + cotinine <=> H2O + H+ + Flavin + trans-3'-hydroxycotinine (rxn47630)